Pathway figure: Ascorbate (Asc) plays dual roles in the response of plants to salinity
Paper: OsJAB1 Positively Regulates Ascorbate Biosynthesis and Negatively Regulates Salt Tolerance Due to Inhibiting Early-Stage Salt-Induced ROS Accumulation in Rice. Jiayi Wang, et al. Plants (Basel). 2023 Nov;12(22). PMC10675544, F6

Caption: Ascorbate (Asc) plays dual roles in the response of plants to salinity. On the one hand, Asc can scavenge ROS, protect plants from oxidative damage and enhance salinity stress tolerance. On the other hand, Asc inhibits ROS signaling. Under salt stress, overexpression of OsJAB1 increases the ascorbate content in rice, which can scavenge more ROS and delay ROS accumulation, in turn inhibiting the salt stress response of rice through the ROS signaling pathway that activates the expression of ROS-scavenging genes and impairs salinity stress tolerance. In contrast, impairing the expression of OsJAB1 helps rice quickly accumulate ROS, which can effectively activate the rice ROS-scavenging system and enhance rice salinity stress tolerance
